TUBA3E: innate immunity interactions
Curated in InnateDB. Organism: Homo sapiens.

- YWHAE interacts with TUBA3E (physical association). anti tag coimmunoprecipitation, epithelial cell, embryonic kidney cell line, PMID 20462248; affinity chromatography technology, PMID 20462248